Biosynthesis of streptococcin A-FF22 in Streptococcus pyogenes

Organism: Streptococcus pyogenes (NCBI taxon 1314)
Biosynthetic class: ribosomal, RiPP (RiPP type Lanthipeptide)
Locus: AF026542.1
Annotation: completeness unknown, quality questionable.

Compounds
streptococcin A-FF22: bioactivity: antibacterial

Genes, in cluster order
scnK (AAB92598.1; 453 aa, - strand): ScnK. predicted role: regulatory
scnR (AAB92599.1; 232 aa, - strand): ScnR. predicted role: regulatory
scnA (AAB92600.1; 51 aa, + strand): streptococcin A-FF22 precursor. predicted role: biosynthetic, additional; domains L_biotic_A, leader_d
scnA1 (AAB92601.1; 51 aa, + strand): ScnA1. predicted role: biosynthetic, additional; domains L_biotic_A, leader_d
scnM (AAB92602.1; 927 aa, + strand): ScnM. predicted role: biosynthetic; domains DUF4135, LANC_like
scnT (AAB92603.1; 689 aa, + strand): ScnT. predicted role: transport; domains Peptidase_C39
scnF (AAB92604.1; 299 aa, + strand): ScnF. predicted role: transport
scnE (AAB92605.1; 254 aa, + strand): ScnE
scnG (AAB92606.1; 237 aa, + strand): ScnG
tnpA (AAB92607.1; 364 aa, - strand): TnpA. predicted role: other

References: PMID 8328813, PMID 104